Curated chemical-gene interactions, Comparative Toxicogenomics Database (part 2 of 2)
Organism: Homo sapiens

- ginsenoside Re inhibits the reaction [the compound results in increased expression of and results in increased cleavage of PRKCD protein] (PMID 25523949)
- the compound results in increased expression of and results in increased cleavage of PRKCD protein (PMID 25523949)
- PRKCD protein affects the reaction [the compound affects the localization of PRKCD protein] (PMID 25523949)
- PRKCD protein affects the reaction [the compound results in decreased expression of and results in decreased activity of TH protein] (PMID 25523949)
- PRKCD protein affects the reaction [the compound results in increased activity of SOD1 protein] (PMID 25523949)
- PRKCD protein affects the reaction [the compound results in increased activity of SOD2 protein] (PMID 25523949)
- PRKCD protein affects the reaction [the compound results in increased expression of and results in increased cleavage of PRKCD protein] (PMID 25523949)
- PRKG1 gene SNP affects the susceptibility to the compound (PMID 18316681)
- PRKN protein inhibits the reaction [the compound results in decreased expression of PRKN protein] (PMID 31059759)
- PRKN protein inhibits the reaction [the compound results in increased expression of SNCA protein] (PMID 31059759)
- TRIB3 protein affects the reaction [the compound results in decreased expression of PRKN protein] (PMID 31059759)
- PROKR2 gene SNP affects the susceptibility to the compound (PMID 20576534)
- PSD3 gene SNP affects the susceptibility to the compound (PMID 18316681)
- [Arachidonic Acid results in increased activity of PTGS1 protein] which results in increased susceptibility to the compound (PMID 21163909)
- [[Arachidonic Acid results in increased activity of PTGS1 protein] which results in increased susceptibility to the compound] which results in increased abundance of 8-Hydroxy-2'-Deoxyguanosine (PMID 21163909)
- Aspirin inhibits the reaction [[Arachidonic Acid results in increased activity of PTGS1 protein] which results in increased susceptibility to the compound] (PMID 21163909)
- Aspirin inhibits the reaction [PTGS1 protein results in increased susceptibility to the compound] (PMID 21163909)
- PTGS1 protein results in increased susceptibility to the compound (PMID 21163909)
- [Arachidonic Acid results in increased activity of PTGS2 protein] which results in increased susceptibility to the compound (PMID 21163909)
- [[Arachidonic Acid results in increased activity of PTGS2 protein] which results in increased susceptibility to the compound] which results in increased abundance of 8-Hydroxy-2'-Deoxyguanosine (PMID 21163909)
- Aspirin inhibits the reaction [[Arachidonic Acid results in increased activity of PTGS2 protein] which results in increased susceptibility to the compound] (PMID 21163909)
- Aspirin inhibits the reaction [PTGS2 protein results in increased susceptibility to the compound] (PMID 21163909)
- PTGS2 protein results in increased susceptibility to the compound (PMID 21163909)
- RALY gene SNP affects the susceptibility to the compound (PMID 18316681)
- RAPGEF5 gene SNP affects the susceptibility to the compound (PMID 18316681)
- luzindole inhibits the reaction [Melatonin inhibits the reaction [the compound affects the localization of RELA protein]] (PMID 26283214)
- Melatonin inhibits the reaction [the compound affects the localization of RELA protein] (PMID 26283214)
- RGS17 gene SNP affects the susceptibility to the compound (PMID 18316681)
- SERPINA5 gene SNP affects the susceptibility to the compound (PMID 18316681)
- SGCZ gene SNP affects the susceptibility to the compound (PMID 18316681)
- SH3RF3 gene SNP affects the susceptibility to the compound (PMID 18316681)
- Desipramine inhibits the reaction [SLC6A2 protein promotes the reaction [the compound results in increased activity of TAAR1 protein]] (PMID 17234900)
- indatraline inhibits the reaction [SLC6A2 protein promotes the reaction [the compound results in increased activity of TAAR1 protein]] (PMID 17234900)
- SLC6A2 protein promotes the reaction [the compound results in increased activity of TAAR1 protein] (PMID 17234900)
- indatraline inhibits the reaction [SLC6A3 protein promotes the reaction [the compound results in increased activity of TAAR1 protein]] (PMID 17234900)
- Methylphenidate inhibits the reaction [SLC6A3 protein promotes the reaction [the compound results in increased activity of TAAR1 protein]] (PMID 17234900)
- SLC6A3 3' UTR polymorphism results in increased susceptibility to the compound (PMID 12931138)
- SLC6A3 protein affects the abundance of the compound (PMID 11027249)
- SLC6A3 protein promotes the reaction [the compound results in increased activity of TAAR1 protein] (PMID 17234900)
- Citalopram inhibits the reaction [SLC6A4 protein promotes the reaction [the compound results in increased activity of TAAR1 protein]] (PMID 17234900)
- indatraline inhibits the reaction [SLC6A4 protein promotes the reaction [the compound results in increased activity of TAAR1 protein]] (PMID 17234900)
- SLC6A4 protein promotes the reaction [the compound results in increased activity of TAAR1 protein] (PMID 17234900)
- SLC6A9 gene SNP results in increased susceptibility to the compound (PMID 17582620)
- SMYD3 gene SNP affects the susceptibility to the compound (PMID 18316681)
- SNCA gene SNP results in increased susceptibility to the compound (PMID 15542733)
- TRIB3 protein affects the reaction [the compound results in increased expression of SNCA protein] (PMID 31059759)
- SOD1 protein affects the susceptibility to the compound (PMID 7505315, 7530424)
- SOD2 gene polymorphism results in increased susceptibility to the compound (PMID 16807759)
- STIM1 protein affects the reaction [the compound results in increased expression of XBP1 protein alternative form] (PMID 38901802)
- ginsenoside Re inhibits the reaction [the compound results in decreased expression of and results in decreased activity of TH protein] (PMID 25523949)
- the compound results in decreased expression of and results in decreased activity of TH protein (PMID 25523949)
- luzindole inhibits the reaction [Melatonin inhibits the reaction [the compound results in increased expression of TNF mRNA]] (PMID 26283214)
- Melatonin inhibits the reaction [the compound results in increased expression of TNF mRNA] (PMID 26283214)
- TNF protein inhibits the reaction [the compound results in decreased uptake of Dopamine] (PMID 14999072)
- TNF protein inhibits the reaction [the compound results in increased secretion of Dopamine] (PMID 14999072)
- TRPM3 gene SNP affects the susceptibility to the compound (PMID 18316681)
- TXN protein results in decreased susceptibility to the compound (PMID 32203791)
- USP48 gene SNP affects the susceptibility to the compound (PMID 18316681)
- ZNF385D gene SNP affects the susceptibility to the compound (PMID 18316681)

Effects on cell and tissue processes:
- the compound results in increased activation of cysteine-type endopeptidase activity involved in apoptotic process, in Hep G2 Cells (PMID 23820845)
- [N-Methyl-3,4-methylenedioxyamphetamine co-treated with the compound co-treated with 4-methylthioamphetamine co-treated with Dextroamphetamine] results in increased activation of cysteine-type endopeptidase activity involved in apoptotic process, in Hep G2 Cells (PMID 23820845)
- the compound results in decreased aerobic respiration, in Cell Line, Tumor, Mitochondria (PMID 24913801)
- 1-(6-((3-methoxyestra-1,3,5(10)-trien-17-yl)amino)hexyl)-1H-pyrrole-2,5-dione inhibits the reaction [the compound results in increased apoptotic process], in Neurons, Cell Line, Tumor (PMID 33421459)
- BBC3 protein affects the reaction [the compound results in increased apoptotic process], in Cell Line, Tumor (PMID 26524635)
- CDK5 protein affects the reaction [the compound results in increased apoptotic process], in Neurons, Cell Line, Tumor (PMID 29705343)
- ginsenoside Re inhibits the reaction [the compound results in increased apoptotic process], in Neurons, Cell Line, Tumor (PMID 25523949)
- the compound results in increased apoptotic process, in Cell Line, Tumor (PMID 26524635)
- the compound results in increased apoptotic process, in Neurons, Cell Line, Tumor (PMID 25523949, 29705343, 32382956)
- PLCB1 protein affects the reaction [the compound results in increased apoptotic process], in Neurons, Cell Line, Tumor (PMID 33421459)
- PRKCD protein affects the reaction [the compound results in increased apoptotic process], in Neurons, Cell Line, Tumor (PMID 25523949)
- STIM1 protein affects the reaction [the compound results in increased apoptotic process], in Neurons, Cell Line, Tumor (PMID 38901802)
- the compound affects ATP metabolic process, in Hep G2 Cells (PMID 23820845)
- the compound affects ATP metabolic process, in Neurons, Cell Line, Tumor, Intracellular Space (PMID 32382956)
- [the compound affects ATP metabolic process] which results in decreased abundance of Adenosine Triphosphate, in Neurons, Cell Line, Tumor, Intracellular Space (PMID 32382956)
- [N-Methyl-3,4-methylenedioxyamphetamine co-treated with the compound co-treated with 4-methylthioamphetamine co-treated with Dextroamphetamine] affects ATP metabolic process, in Hep G2 Cells (PMID 23820845)
- [the compound results in increased autophagy] which results in increased autolysosome, in Neurons, Cell Line, Tumor (PMID 38901802)
- STIM1 protein affects the reaction [[the compound results in increased autophagy] which results in increased autolysosome], in Neurons, Cell Line, Tumor (PMID 38901802)
- [the compound results in increased autophagy] which results in increased autophagosome, in Neurons, Cell Line, Tumor (PMID 38901802)
- STIM1 protein affects the reaction [[the compound results in increased autophagy] which results in increased autophagosome], in Neurons, Cell Line, Tumor (PMID 38901802)
- Melatonin inhibits the reaction [the compound results in increased autophagy], in Neurons, Cell Line, Tumor (PMID 19054297)
- the compound results in increased autophagy, in Neurons, Cell Line, Tumor (PMID 19054297, 32382956, 38901802)
- STIM1 protein affects the reaction [the compound results in increased autophagy], in Neurons, Cell Line, Tumor (PMID 38901802)
- the compound results in increased cell-cell signaling via exosome, in Neurons, Cell Line, Tumor (PMID 32569805)
- [the compound results in increased cell-cell signaling via exosome] which results in increased transport of SNCA protein modified form, in Neurons, Cell Line, Tumor (PMID 32569805)
- [[the compound results in increased cell-cell signaling via exosome] which results in increased transport of SNCA protein modified form] which results in increased expression of IL1B protein, in Neurons, Cells, Cultured (PMID 32569805)
- ATF4 protein affects the reaction [the compound results in increased cell death], in Astrocytes, Cell Line (PMID 27323860)
- ATF6 protein affects the reaction [the compound results in increased cell death], in Astrocytes, Cell Line (PMID 27323860)
- DDIT3 protein affects the reaction [the compound results in increased cell death], in Astrocytes, Cell Line (PMID 27323860)
- EIF2AK3 protein affects the reaction [the compound results in increased cell death], in Astrocytes, Cell Line (PMID 27323860)
- ERN1 protein affects the reaction [the compound results in increased cell death], in Astrocytes, Cell Line (PMID 27323860)
- the compound results in increased cell death, in Astrocytes, Cell Line (PMID 27323860)
- Naltrexone inhibits the reaction [the compound results in increased cell death], in Astrocytes, Cell Line (PMID 27323860)
- norbinaltorphimine inhibits the reaction [the compound results in increased cell death], in Astrocytes, Cell Line (PMID 27323860)
- RELA protein affects the reaction [the compound results in increased cell death], in Astrocytes, Cell Line (PMID 27323860)
- the compound affects cellular calcium ion homeostasis, in Neurons, Cell Line, Tumor (PMID 38901802)
- [the compound affects cellular calcium ion homeostasis] which results in increased abundance of Calcium, in Neurons, Cell Line, Tumor, Intracellular Space (PMID 38901802)
- STIM1 protein affects the reaction [[the compound affects cellular calcium ion homeostasis] which results in increased abundance of Calcium], in Neurons, Cell Line, Tumor, Intracellular Space (PMID 38901802)
- 1-(6-((3-methoxyestra-1,3,5(10)-trien-17-yl)amino)hexyl)-1H-pyrrole-2,5-dione inhibits the reaction [the compound results in decreased cellular metabolic process], in Neurons, Cell Line, Tumor (PMID 33421459)
- 6-hydroxy-2,5,7,8-tetramethylchroman-2-carboxylic acid inhibits the reaction [the compound results in decreased cellular metabolic process], in Neurons, Cell Line, Tumor (PMID 32382956)
- bafilomycin A1 inhibits the reaction [the compound results in decreased cellular metabolic process], in Neurons, Cell Line, Tumor (PMID 32382956)
- the compound inhibits the reaction [3,4-dimethylmethcathinone results in decreased cellular metabolic process], in Neurons, Cell Line, Tumor (PMID 32382956)
- the compound results in decreased cellular metabolic process, in Neurons, Cell Line, Tumor (PMID 32382956, 33421459)
- the compound results in increased cellular response to amphetamine, in Hep G2 Cells (PMID 23820845)
- [N-Methyl-3,4-methylenedioxyamphetamine co-treated with the compound co-treated with 4-methylthioamphetamine co-treated with Dextroamphetamine] results in increased cellular response to amphetamine, in Hep G2 Cells (PMID 23820845)
- the compound results in increased cellular response to DNA damage stimulus, in Hep G2 Cells (PMID 30910685)
- the compound results in increased cellular response to DNA damage stimulus, in Mouth Mucosa, Epithelial Cells, Cell Line (PMID 30910685)
- the compound results in decreased chromosome organization, in Hep G2 Cells (PMID 30910685)
- the compound results in increased exosomal secretion, in Neurons, Cell Line, Tumor (PMID 32569805)
- [the compound results in increased exosomal secretion] which results in increased transport of SNCA protein modified form, in Neurons, Cell Line, Tumor (PMID 32569805)
- the compound results in decreased G2/M transition of mitotic cell cycle, in Astrocytes, Cell Line (PMID 25290377)
- TXN protein inhibits the reaction [[the compound affects glutamate metabolic process] which results in increased abundance of Glutamic Acid], in Ventral Tegmental Area (PMID 32203791)
- TXN protein inhibits the reaction [[the compound affects glutamate metabolic process] which results in increased abundance of Glutamic Acid], in Nucleus Accumbens (PMID 32203791)
- ginsenoside Re affects the reaction [the compound affects glutathione biosynthetic process], in Neurons, Cell Line, Tumor, Cytosol (PMID 25523949)
- ginsenoside Re inhibits the reaction [the compound results in decreased glutathione biosynthetic process], in Neurons, Cell Line, Tumor, Mitochondria (PMID 25523949)
- the compound affects glutathione biosynthetic process, in Neurons, Cell Line, Tumor, Cytosol (PMID 25523949)
- the compound results in decreased glutathione biosynthetic process, in Neurons, Cell Line, Tumor, Mitochondria (PMID 25523949)
- PRKCD protein affects the reaction [the compound affects glutathione biosynthetic process], in Neurons, Cell Line, Tumor, Cytosol (PMID 25523949)
- PRKCD protein affects the reaction [the compound results in decreased glutathione biosynthetic process], in Neurons, Cell Line, Tumor, Mitochondria (PMID 25523949)
- the compound results in decreased glutathione peroxidase activity, in Neurons, Cell Line, Tumor, Cytosol (PMID 25523949)
- the compound results in decreased glutathione peroxidase activity, in Neurons, Cell Line, Tumor, Mitochondria (PMID 25523949)
- PRKCD protein affects the reaction [the compound results in decreased glutathione peroxidase activity], in Neurons, Cell Line, Tumor, Cytosol (PMID 25523949)
- PRKCD protein affects the reaction [the compound results in decreased glutathione peroxidase activity], in Neurons, Cell Line, Tumor, Mitochondria (PMID 25523949)
- ginsenoside Re inhibits the reaction [the compound results in increased lipid catabolic process], in Neurons, Cell Line, Tumor, Cytosol (PMID 25523949)
- ginsenoside Re inhibits the reaction [the compound results in increased lipid catabolic process], in Neurons, Cell Line, Tumor, Mitochondria (PMID 25523949)
- the compound results in increased lipid catabolic process, in Neurons, Cell Line, Tumor, Cytosol (PMID 25523949)
- the compound results in increased lipid catabolic process, in Neurons, Cell Line, Tumor, Mitochondria (PMID 25523949)
- PRKCD protein affects the reaction [the compound results in increased lipid catabolic process], in Neurons, Cell Line, Tumor, Cytosol (PMID 25523949)
- PRKCD protein affects the reaction [the compound results in increased lipid catabolic process], in Neurons, Cell Line, Tumor, Mitochondria (PMID 25523949)
- ginsenoside Re inhibits the reaction [the compound affects mitochondrial calcium ion homeostasis], in Neurons, Cell Line, Tumor (PMID 25523949)
- the compound affects mitochondrial calcium ion homeostasis, in Neurons, Cell Line, Tumor (PMID 25523949)
- PRKCD protein affects the reaction [the compound affects mitochondrial calcium ion homeostasis], in Neurons, Cell Line, Tumor (PMID 25523949)
- the compound results in increased mitochondrial depolarization, in Neurons, Cell Line, Tumor, Mitochondria (PMID 32382956)
- the compound results in increased negative regulation of mitotic cell cycle, in Astrocytes, Cell Line (PMID 25290377)
- BIIE 0246 inhibits the reaction [neuropeptide Y (13-36) inhibits the reaction [the compound results in increased positive regulation of apoptotic DNA fragmentation]], in Cerebrum, Microvessels, Endothelial Cells, Cell Line (PMID 32956829)
- the compound results in increased positive regulation of apoptotic DNA fragmentation, in Cerebrum, Microvessels, Endothelial Cells, Cell Line (PMID 32956829)
- neuropeptide Y (13-36) inhibits the reaction [the compound results in increased positive regulation of apoptotic DNA fragmentation], in Cerebrum, Microvessels, Endothelial Cells, Cell Line (PMID 32956829)
- NPY protein inhibits the reaction [the compound results in increased positive regulation of apoptotic DNA fragmentation], in Cerebrum, Microvessels, Endothelial Cells, Cell Line (PMID 32956829)
- the compound affects positive regulation of apoptotic process, in Hep G2 Cells (PMID 23820845)
- the compound results in increased positive regulation of apoptotic process, in Brain, Hippocampus (PMID 39800156)
- [N-Methyl-3,4-methylenedioxyamphetamine co-treated with the compound co-treated with 4-methylthioamphetamine co-treated with Dextroamphetamine] affects positive regulation of apoptotic process, in Hep G2 Cells (PMID 23820845)
- CCKBR protein promotes the reaction [CCK protein modified form inhibits the reaction [the compound results in increased positive regulation of cell death]], in HEK293 Cells (PMID 27565679)
- CCK protein modified form inhibits the reaction [the compound results in increased positive regulation of cell death], in HEK293 Cells (PMID 27565679)
- the compound results in increased positive regulation of cell death, in HEK293 Cells (PMID 27565679)
- the compound affects positive regulation of necrotic cell death, in Hep G2 Cells (PMID 23820845)
- [N-Methyl-3,4-methylenedioxyamphetamine co-treated with the compound co-treated with 4-methylthioamphetamine co-treated with Dextroamphetamine] affects positive regulation of necrotic cell death, in Hep G2 Cells (PMID 23820845)
- luzindole inhibits the reaction [Melatonin inhibits the reaction [the compound results in increased positive regulation of NIK/NF-kappaB signaling]], in Neural Stem Cells, Cell Line, Tumor (PMID 26283214)
- Melatonin inhibits the reaction [the compound results in increased positive regulation of NIK/NF-kappaB signaling], in Neural Stem Cells, Cell Line, Tumor (PMID 26283214)
- the compound results in increased positive regulation of NIK/NF-kappaB signaling, in Neural Stem Cells, Cell Line, Tumor (PMID 26283214)
- the compound results in increased positive regulation of reactive oxygen species biosynthetic process, in Cerebrum, Microvessels, Endothelial Cells, Cell Line (PMID 32956829)
- neuropeptide Y (13-36) inhibits the reaction [the compound results in increased positive regulation of reactive oxygen species biosynthetic process], in Cerebrum, Microvessels, Endothelial Cells, Cell Line (PMID 32956829)
- the compound results in increased protein lipidation involved in autophagosome assembly, in Neurons, Cell Line, Tumor (PMID 38901802)
- STIM1 protein affects the reaction [the compound results in increased protein lipidation involved in autophagosome assembly], in Neurons, Cell Line, Tumor (PMID 38901802)
- ginsenoside Re inhibits the reaction [the compound results in increased protein oxidation], in Neurons, Cell Line, Tumor, Cytosol (PMID 25523949)
- ginsenoside Re inhibits the reaction [the compound results in increased protein oxidation], in Neurons, Cell Line, Tumor, Mitochondria (PMID 25523949)
- the compound results in increased protein oxidation, in Neurons, Cell Line, Tumor, Cytosol (PMID 25523949)
- the compound results in increased protein oxidation, in Neurons, Cell Line, Tumor, Mitochondria (PMID 25523949)
- PRKCD protein affects the reaction [the compound results in increased protein oxidation], in Neurons, Cell Line, Tumor, Cytosol (PMID 25523949)
- PRKCD protein affects the reaction [the compound results in increased protein oxidation], in Neurons, Cell Line, Tumor, Mitochondria (PMID 25523949)
- CDK5 protein affects the reaction [the compound results in increased protein ubiquitination], in Neurons, Cell Line, Tumor (PMID 29705343)
- the compound results in increased protein ubiquitination, in Neurons, Cell Line, Tumor (PMID 29705343)
- 1-(6-((3-methoxyestra-1,3,5(10)-trien-17-yl)amino)hexyl)-1H-pyrrole-2,5-dione inhibits the reaction [[the compound affects reactive oxygen species metabolic process] which results in increased abundance of Reactive Oxygen Species], in Neurons, Cell Line, Tumor (PMID 33421459)
- the compound affects reactive oxygen species metabolic process, in Neurons, Cell Line, Tumor (PMID 33421459)
- [the compound affects reactive oxygen species metabolic process] which results in increased abundance of Reactive Oxygen Species, in Neurons, Cell Line, Tumor (PMID 33421459)
- ginsenoside Re inhibits the reaction [the compound affects regulation of mitochondrial membrane potential], in Neurons, Cell Line, Tumor (PMID 25523949)
- the compound affects regulation of mitochondrial membrane potential, in Neurons, Cell Line, Tumor (PMID 25523949)
- PRKCD protein affects the reaction [the compound affects regulation of mitochondrial membrane potential], in Neurons, Cell Line, Tumor (PMID 25523949)
- the compound affects regulation of vascular permeability, in Human Umbilical Vein Endothelial Cells (PMID 35975811)
- BBC3 protein affects the reaction [the compound results in increased release of cytochrome c from mitochondria], in Cell Line, Tumor (PMID 26524635)
- ginsenoside Re inhibits the reaction [the compound results in increased release of cytochrome c from mitochondria], in Neurons, Cell Line, Tumor (PMID 25523949)
- the compound results in increased release of cytochrome c from mitochondria, in Cell Line, Tumor (PMID 26524635)
- the compound results in increased release of cytochrome c from mitochondria, in Neurons, Cell Line, Tumor (PMID 25523949, 31059759)
- PRKCD protein affects the reaction [the compound results in increased release of cytochrome c from mitochondria], in Neurons, Cell Line, Tumor (PMID 25523949)
- SNCA protein affects the reaction [the compound results in increased release of cytochrome c from mitochondria], in Neurons, Cell Line, Tumor (PMID 31059759)

Compound: Methamphetamine (MeSH D008694)
